Pyruvate metabolism in Corynebacterium striatum
Subsystem of iCstr1197FB23 (BioModels MODEL2304270003), a genome-scale metabolic model of Corynebacterium striatum. It holds 25 reactions and 27 genes.

1. Fumarase (FUM), EC 4.2.1.2
   Fumarate + H2O ⇌ L-Malate  (default)
   Genes: I6J27_11345
   Rhea 12460, 12461; KEGG R01082; MetaNetX MNXR99705

2. (S)-Malate:(acceptor) oxidoreductase (DMALRED), EC 1.1.5.4
   FAD + L-Malate → FADH2 + Oxaloacetate + 2 H+  (default)
   Genes: I6J27_07960
   Rhea 31291, 31292; KEGG R01257; MetaNetX MNXR97508

3. Malate dehydrogenase (MDH), EC 1.1.1.299, 1.1.1.37
   L-Malate + NAD+ ⇌ H+ + NADH + Oxaloacetate  (default)
   Genes: I6J27_06200 or I6J27_06525
   Rhea 21432, 21433; KEGG R00342; MetaNetX MNXR101439

4. Phosphoenolpyruvate carboxykinase (GTP) (PEPCK_re), EC 4.1.1.32
   GTP + Oxaloacetate → CO2 + GDP + Phosphoenolpyruvate  (default)
   Genes: I6J27_04355
   Rhea 10388, 10389; KEGG R00431; MetaNetX MNXR102487

5. Phosphoenolpyruvate carboxylase (PPC), EC 4.1.1.31
   CO2 + H2O + Phosphoenolpyruvate → H+ + Oxaloacetate + Phosphate  (default)
   Genes: I6J27_13510
   Rhea 23072, 23073; KEGG R00345; MetaNetX MNXR103096

6. Pyruvate kinase (PYK), EC 2.7.1.40
   ADP + H+ + Phosphoenolpyruvate → ATP + Pyruvate  (default)
   Genes: I6J27_07625
   Rhea 18157, 18158; KEGG R00200; MetaNetX MNXR103371

7. L-lactate dehydrogenase (LDH_L), EC 1.1.1.27
   L-Lactate + NAD+ ⇌ H+ + NADH + Pyruvate  (default)
   Genes: I6J27_04060
   Rhea 23444, 23445; KEGG R00703; MetaNetX MNXR101040

8. Pyruvate carboxylase (PC), EC 6.4.1.1
   ATP + Bicarbonate + Pyruvate → ADP + H+ + Oxaloacetate + Phosphate  (default)
   Genes: I6J27_13300
   Rhea 20844, 20845; KEGG R00344; MetaNetX MNXR102391

9. Pyruvate formate lyase (PFL), EC 2.3.1.54
   CoA + Pyruvate → Acetyl-CoA + Formate  (default)
   Genes: I6J27_05630 or I6J27_05640 or (I6J27_05630 and I6J27_05640)
   Rhea 11844, 11845; KEGG R00212; MetaNetX MNXR102514

10. Acetyl-CoA C-acetyltransferase (ACACT1r), EC 2.3.1.9
   2 Acetyl-CoA ⇌ Acetoacetyl-CoA + CoA  (default)
   Genes: I6J27_13075 or I6J27_03700
   Rhea 21036, 21037; KEGG R00238; MetaNetX MNXR95194

11. Acetyl-CoA carboxylase (ACCOAC), EC 6.4.1.2
   Acetyl-CoA + ATP + Bicarbonate → ADP + H+ + Malonyl CoA + Phosphate  (default)
   Genes: I6J27_13050 or I6J27_13290
   Rhea 11308, 11309; KEGG R00742; MetaNetX MNXR95219

12. 2-isopropylmalate synthase (IPPS), EC 2.3.3.13
   3-Methyl-2-oxobutanoate + Acetyl-CoA + H2O → 3-Carboxy-3-hydroxy-4-methylpentanoate + CoA + H+  (default)
   Genes: I6J27_02070
   Rhea 21524, 21525; KEGG R01213; MetaNetX MNXR100879

13. Phosphotransacetylase (PTAr), EC 2.3.1.8
   Acetyl-CoA + Phosphate ⇌ Acetyl phosphate + CoA  (default)
   Genes: I6J27_04715
   Rhea 19521, 19522; KEGG R00230; MetaNetX MNXR103319

14. Acetate kinase (ACKr), EC 2.7.2.1, 2.7.2.15
   Acetate + ATP ⇌ Acetyl phosphate + ADP  (default)
   Genes: I6J27_04720
   Rhea 11352, 11353; KEGG R00315; MetaNetX MNXR95269

15. Acylphosphatase (2) (ACYP_2), EC 3.6.1.7
   Acetyl phosphate + H2O → Acetate + H+ + Phosphate  (default)
   Genes: I6J27_07690
   KEGG R00317; MetaNetX MNXR95427

16. Succinyl-CoA:acetate CoA transferase (SUCOAACTr), EC 2.8.3.18
   Acetate + Succinyl-CoA ⇌ Acetyl-CoA + Succinate  (default)
   Genes: I6J27_05325
   Rhea 35711, 35712; KEGG R10343; MetaNetX MNXR104636

17. L-Lactaldehyde:NADP+ 1-oxidoreductase (LALDO3), EC 1.1.1.283, 1.2.1.49
   H+ + Methylglyoxal + NADPH → L-Lactaldehyde + NADP+  (default)
   Rhea 21748, 21749; KEGG R02260; MetaNetX MNXR101010

18. Lactaldehyde dehydrogenase (LCADi), EC 1.2.1.22
   H2O + L-Lactaldehyde + NAD+ → 2 H+ + L-Lactate + NADH  (default)
   Genes: I6J27_04585
   Rhea 14277, 14278; KEGG R01446; MetaNetX MNXR101018

19. Alcohol dehydrogenase  reverse rxn  acetaldehyde   ethanol (ALCD2ir), EC 1.1.1.1, 1.1.1.71
   Acetaldehyde + H+ + NADH ⇌ Ethanol + NAD+  (default)
   Genes: I6J27_08445 or I6J27_10435 or I6J27_11560
   Rhea 25290, 25291; KEGG R00754; MetaNetX MNXR95725

20. Alcohol dehydrogenase (ethanol) (ALCD2x), EC 1.1.1.1, 1.1.1.71
   Ethanol + NAD+ ⇌ Acetaldehyde + H+ + NADH  (default)
   Genes: I6J27_11560
   Rhea 25290, 25291; KEGG R00754; MetaNetX MNXR95725

21. Alcohol dehydrogenase (ethanol, NADP) (ALCD2y), EC 1.1.1.1, 1.1.1.184, 1.1.1.2, 1.1.1.21, 1.1.1.71
   Ethanol + NADP+ ⇌ Acetaldehyde + H+ + NADPH  (default)
   Genes: I6J27_10435
   KEGG R00746; MetaNetX MNXR95726

22. Aldehyde dehydrogenase (acetaldehyde, NAD) (ALDD2x), EC 1.2.1.3, 1.2.1.5
   Acetaldehyde + H2O + NAD+ → Acetate + 2 H+ + NADH  (default)
   Genes: I6J27_12855 or I6J27_03500 or I6J27_04585
   Rhea 25294, 25295; KEGG R00710; MetaNetX MNXR95749

23. Aldehyde dehydrogenase (acetaldehyde, NADP) (ALDD2y), EC 1.2.1.-, 1.2.1.4, 1.2.1.5
   Acetaldehyde + H2O + NADP+ → Acetate + 2 H+ + NADPH  (default)
   Genes: I6J27_03500 or I6J27_04585
   Rhea 25298, 25299; KEGG R00711; MetaNetX MNXR95750

24. Hydroxyacylglutathione hydrolase (GLYOX), EC 3.1.2.6
   H2O + (R)-S-Lactoylglutathione → Reduced glutathione + H+ + D-Lactate  (default)
   Genes: I6J27_01885
   Rhea 25245, 25246; KEGG R01736; MetaNetX MNXR100353

25. Lactoylglutathione lyase (LGTHL), EC 4.4.1.5
   Reduced glutathione + Methylglyoxal → (R)-S-Lactoylglutathione  (default)
   Rhea 19069, 19070; KEGG R02530; MetaNetX MNXR100355

Genes: I6J27_13075, I6J27_03700, I6J27_13050, I6J27_13290, I6J27_04720, I6J27_07690, I6J27_08445, I6J27_10435, I6J27_11560, I6J27_12855, I6J27_03500, I6J27_04585, I6J27_07960, I6J27_11345, I6J27_01885, I6J27_02070, I6J27_04060, I6J27_06200, I6J27_06525, I6J27_13300, I6J27_04355, I6J27_05630, I6J27_05640, I6J27_13510, I6J27_04715, I6J27_07625, I6J27_05325